Ortholog: thymus-specific serine protease
KEGG ortholog K09649
Symbol: PRSS16
EC: 3.4.-.-

## Genes in model organisms
Homo sapiens (human): PRSS16
Mus musculus (house mouse): Prss16
Rattus norvegicus (rat): Prss16
